Reaction: Peroxidase = Heme
Not balanced or not checked.
Compounds:
- Peroxidase (MNXM12619; chebi:8027)
- Heme (MNXM78362; seedM:cpd00028), C34H30FeN4O4, charge -2, SMILES C=CC1=C(C)C2=N/C1=C\C1=C(C)C(CCC(=O)[O-])=C3/C=C4\N=C(/C=C5/C(C)=C(C=C)/C(=C/2)N5[Fe]N13)C(C)=C4CCC(=O)[O-]

The same reaction in each source database:
- ModelSEED: Heme = Peroxidase

Names: R00314

Source identifiers: ModelSEED rxn05811
MetaNetX MNXR135042
